# pantetheine hydrolase
KEGG ortholog K08069
Symbol: VNN
EC: 3.5.1.92

[Reactions catalysed]
Pantetheine + H2O <=> Pantothenate + Cysteamine (R02973)

[Pathways]
Pantothenate and CoA biosynthesis (map00770)
Metabolic pathways (map01100)

[Functional classification]
Enzymes > 3. Hydrolases > 3.5  Acting on carbon-nitrogen bonds, other than peptide bonds > 3.5.1  In linear amides > 3.5.1.92  pantetheine hydrolase

[Genes in model organisms]
Homo sapiens (human): VNN2, VNN1
Mus musculus (house mouse): Vnn1, Vnn3
Rattus norvegicus (rat): Vnn1, Vnn3

[Cross-references]
GO: 0017159

[References]
Galland F et al. Two human genes related to murine vanin-1 are located on the long arm of human chromosome 6. Genomics 53:203-13 (1998) PMID:9790769
Martin F et al. Vanin genes are clustered (human 6q22-24 and mouse 10A2B1) and encode isoforms of pantetheinase ectoenzymes. Immunogenetics 53:296-306 (2001) doi:10.1007/s002510100327
